oryzalide A biosynthesis

Source: MetaCyc pathway diagram

Identifier: PWY-7481

Processes:
1. (-)-ent-copalyl diphosphate => diphosphate + ent-isokaurene
   catalysed by: ent-isokaurene synthase
2. O2 + ent-isokaurene + NADPH + H+ => ent-isokauren-2α-ol + NADP+ + H2O
3. ent-isokauren-2α-ol => oryzalide A
